G cgb01100 in Corynebacterium glutamicum ATCC 13032 (part 1 of 4)
Subsystem of iCBG21FR (BioModels MODEL2102050001), a genome-scale metabolic model of Corynebacterium glutamicum ATCC 13032. It holds 558 reactions and 478 genes.

reaction | equation | compartment | EC | gene rule | PMID
3OXCOAT: 3-oxoadipyl-CoA thiolase | 3-Oxoadipyl-CoA + CoA -> Succinyl-CoA + Acetyl-CoA | cytosol | 2.3.1.174, 2.3.1.16 | lcl_NC_006958_1_prot_WP_003859251_1_2275 | -
ACACT1r: Acetyl-CoA C-acetyltransferase | 2 Acetyl-CoA <-> CoA + Acetoacetyl-CoA | cytosol | 2.3.1.9 | lcl_NC_006958_1_prot_WP_003859251_1_2275 | -
ACACT2r: Acetyl-CoA C-acyltransferase (butanoyl-CoA) (r) | Butanoyl-CoA + Acetyl-CoA <-> CoA + 3-Oxohexanoyl-CoA | cytosol | 2.3.1.16, 2.3.1.9 | lcl_NC_006958_1_prot_WP_003859251_1_2275 | -
ACCOAC: Acetyl-CoA carboxylase | ATP + Bicarbonate + Acetyl-CoA -> Phosphate + Malonyl-CoA + H+ + ADP | cytosol | 6.4.1.2 | lcl_NC_006958_1_prot_WP_003863615_1_684 or (lcl_NC_006958_1_prot_WP_003863615_1_684 and lcl_NC_006958_1_prot_WP_011013915_1_808) | -
FAS100: Fatty acid synthase  n C100 | 2 NADPH + Malonyl-CoA + 3 H+ + Octanoate (n-C8:0) -> Decanoate (n-C10:0) + CO2 + CoA + 2 NADP+ + H2O | cytosol | 2.3.1.85 | lcl_NC_006958_1_prot_WP_011015170_1_2374 | -
AACPS8: Acyl-[acyl-carrier-protein] synthetase  (n-C10:0) | ATP + Acyl carrier protein + Decanoate (n-C10:0) -> AMP + Diphosphate + Decanoyl-ACP (n-C10:0ACP) | cytosol | 6.2.1.20 | lcl_NC_006958_1_prot_WP_003859586_1_2138 | -
FASC120ACP: Fatty acid biosynthesis (n-C12:0) | Malonyl-[acyl-carrier protein] + 2 NADPH + Decanoyl-ACP (n-C10:0ACP) + 3 H+ -> CO2 + Dodecanoyl-ACP (n-C12:0ACP) + Acyl carrier protein + 2 NADP+ + H2O | cytosol | - | lcl_NC_006958_1_prot_WP_011013987_1_909 or (lcl_NC_006958_1_prot_WP_011013534_1_283 and lcl_NC_006958_1_prot_WP_011013987_1_909) | -
AACPS1: Acyl-[acyl-carrier-protein] synthetase (n-C14:0) | ATP + Acyl carrier protein + Tetradecanoate (n-C14:0) -> AMP + Myristoyl-ACP (n-C14:0ACP) + Diphosphate | cytosol | 6.2.1.20 | lcl_NC_006958_1_prot_WP_003859586_1_2138 | -
ACPPAT140: Acyl-(acyl carrier protein):phosphate acyltransferase (C14:0) | H+ + Myristoyl-ACP (n-C14:0ACP) + Phosphate -> Tetradecanoyl-phosphate (n-C14:0) + Acyl carrier protein | cytosol | - | lcl_NC_006958_1_prot_WP_003859586_1_2138 | -
AACPS2: Acyl-[acyl-carrier-protein] synthetase  (n-C14:1) | Acyl carrier protein + Tetradecenoate (n-C14:1) + ATP -> AMP + Diphosphate + Cis-tetradec-7-enoyl-[acyl-carrier protein] (n-C14:1) | cytosol | 6.2.1.20 | lcl_NC_006958_1_prot_WP_003859586_1_2138 | -
ACPPAT141: Acyl-(acyl carrier protein):phosphate acyltransferase (C14:1) | H+ + Phosphate + Cis-tetradec-7-enoyl-[acyl-carrier protein] (n-C14:1) -> Acyl carrier protein + Tetradecanoyl-phosphate (n-C14:1) | cytosol | - | lcl_NC_006958_1_prot_WP_003859586_1_2138 | -
AACPS3: Acyl-[acyl-carrier-protein] synthetase  (n-C16:0) | Hexadecanoate (n-C16:0) + ATP + Acyl carrier protein -> Palmitoyl-ACP (n-C16:0ACP) + AMP + Diphosphate | cytosol | 6.2.1.20 | lcl_NC_006958_1_prot_WP_003859586_1_2138 | -
ACPPAT160: Acyl-(acyl carrier protein):phosphate acyltransferase (C16:0) | Palmitoyl-ACP (n-C16:0ACP) + Phosphate + H+ -> Acyl carrier protein + Hexadecanoyl-phosphate (n-C16:0) | cytosol | - | lcl_NC_006958_1_prot_WP_003859586_1_2138 | -
AACPS4: Acyl-[acyl-carrier-protein] synthetase  (n-C16:1) | Hexadecenoate (n-C16:1) + ATP + Acyl carrier protein -> AMP + Cis-hexadec-9-enoyl-[acyl-carrier protein] (n-C16:1) + Diphosphate | cytosol | - | lcl_NC_006958_1_prot_WP_003859586_1_2138 | -
ACPPAT161: Acyl-(acyl carrier protein):phosphate acyltransferase (C16:1) | H+ + Cis-hexadec-9-enoyl-[acyl-carrier protein] (n-C16:1) + Phosphate -> Acyl carrier protein + Hexadecanoyl-phosphate (n-C16:1) | cytosol | - | lcl_NC_006958_1_prot_WP_003859586_1_2138 | -
AACPS5: Acyl-[acyl-carrier-protein] synthetase  (n-C18:1) | Acyl carrier protein + Octadecenoate (n-C18:1) + ATP -> Cis-octadec-11-enoyl-[acyl-carrier protein] (n-C18:1) + AMP + Diphosphate | cytosol | - | lcl_NC_006958_1_prot_WP_003859586_1_2138 | -
ACPPAT181: Acyl-(acyl carrier protein):phosphate acyltransferase (C18:1) | H+ + Phosphate + Cis-octadec-11-enoyl-[acyl-carrier protein] (n-C18:1) -> Acyl carrier protein + Octadecanoyl-phosphate (n-C18:1) | cytosol | - | lcl_NC_006958_1_prot_WP_003859586_1_2138 | -
AACPS6: Acyl-[acyl-carrier-protein] synthetase  (n-C18:0) | Octadecanoate (n-C18:0) + ATP + Acyl carrier protein -> Octadecanoyl-ACP (n-C18:0ACP) + AMP + Diphosphate | cytosol | 6.2.1.20 | lcl_NC_006958_1_prot_WP_003859586_1_2138 | -
ACPPAT180: Acyl-(acyl carrier protein):phosphate acyltransferase (C18:0) | Octadecanoyl-ACP (n-C18:0ACP) + H+ + Phosphate -> Acyl carrier protein + Octadecanoyl-phosphate (n-C18:0) | cytosol | - | lcl_NC_006958_1_prot_WP_003859586_1_2138 | -
AACPS7: Acyl-[acyl-carrier-protein] synthetase  (n-C12:0) | Acyl carrier protein + ATP + Dodecanoate (n-C12:0) -> AMP + Diphosphate + Dodecanoyl-ACP (n-C12:0ACP) | cytosol | 6.2.1. | lcl_NC_006958_1_prot_WP_003859586_1_2138 | -
ACPPAT120: Acyl-(acyl carrier protein):phosphate acyltransferase (C12:0) | H+ + Dodecanoyl-ACP (n-C12:0ACP) + Phosphate -> Dodecanoly-phosphate (n-C12:0) + Acyl carrier protein | cytosol | - | lcl_NC_006958_1_prot_WP_003859586_1_2138 | -
AACPS9: Acyl-[acyl-carrier-protein] synthetase  (n-C8:0) | Acyl carrier protein + ATP + Octanoate (n-C8:0) -> Octanoyl-ACP (n-C8:0ACP) + AMP + Diphosphate | cytosol | 6.2.1. | lcl_NC_006958_1_prot_WP_003859586_1_2138 | -
LIPOCT: Lipoyl(octanoyl) transferase | Octanoyl-ACP (n-C8:0ACP) + H+ -> Acyl carrier protein + Octanoate (protein bound) | cytosol | - | lcl_NC_006958_1_prot_WP_003856633_1_2099 | -
ACOATA: Acetyl-CoA ACP transacylase | Acyl carrier protein + Acetyl-CoA <-> Acetyl-ACP + CoA | cytosol | 2.3.1.86, 2.3.1.-, 2.3.1.180, 2.3.1.41, 2.3.1.85, 2.3.1.179, 2.3.1.38 | lcl_NC_006958_1_prot_WP_003859586_1_2138 | -
MCOATA: Malonyl-CoA-ACP transacylase | Acyl carrier protein + Malonyl-CoA <-> Malonyl-[acyl-carrier protein] + CoA | cytosol | 2.3.1.86, 2.3.1.-, 2.3.1.85, 2.3.1.0, 2.3.1.39 | lcl_NC_006958_1_prot_WP_003859586_1_2138 | -
FASC140ACP: Fatty acid biosynthesis (n-C14:0) | Malonyl-[acyl-carrier protein] + Dodecanoyl-ACP (n-C12:0ACP) + 2 NADPH + 3 H+ -> CO2 + Myristoyl-ACP (n-C14:0ACP) + 2 NADP+ + Acyl carrier protein + H2O | cytosol | - | lcl_NC_006958_1_prot_WP_011013987_1_909 or (lcl_NC_006958_1_prot_WP_011013534_1_283 and lcl_NC_006958_1_prot_WP_011013987_1_909) | -
FASC160ACP: Fatty acid biosynthesis (n-C16:0) | Malonyl-[acyl-carrier protein] + 3 H+ + 2 NADPH + Myristoyl-ACP (n-C14:0ACP) -> Acyl carrier protein + CO2 + Palmitoyl-ACP (n-C16:0ACP) + H2O + 2 NADP+ | cytosol | - | lcl_NC_006958_1_prot_WP_011013987_1_909 or (lcl_NC_006958_1_prot_WP_011013534_1_283 and lcl_NC_006958_1_prot_WP_011013987_1_909) | -
AGPAT160: 1-hexadecanoyl-sn-glycerol 3-phosphate O-acyltransferase (n-C16:0) | Palmitoyl-ACP (n-C16:0ACP) + 1-hexadecanoyl-sn-glycerol 3-phosphate -> Acyl carrier protein + 1,2-dihexadecanoyl-sn-glycerol 3-phosphate | cytosol | 2.3.1.51 | lcl_NC_006958_1_prot_WP_011014941_1_2077 | -
DASYN160: CDP-diacylglycerol synthetase (n-C16:0) | 1,2-dihexadecanoyl-sn-glycerol 3-phosphate + H+ + CTP -> Diphosphate + CDP-1,2-dihexadecanoylglycerol | cytosol | 2.7.7.41 | lcl_NC_006958_1_prot_WP_003857552_1_1919 or lcl_NC_006958_1_prot_WP_011014801_1_1881 | -
CDPPT160 | CDP-1,2-dihexadecanoylglycerol + Myo-Inositol -> H+ + CMP + Phosphatidyl 1D myo inositol | cytosol | - | lcl_NC_006958_1_prot_WP_003859882_1_1621 | -
PGSA160: Phosphatidylglycerol synthase (n-C16:0) | CDP-1,2-dihexadecanoylglycerol + Glycerol 3-phosphate -> CMP + Phosphatidylglycerophosphate (dihexadecanoyl, n-C16:0) + H+ | cytosol | 2.7.8.5 | lcl_NC_006958_1_prot_WP_003861660_1_1863 | -
FASC180ACP: Fatty acid biosynthesis (n-C18:0) | Malonyl-[acyl-carrier protein] + Palmitoyl-ACP (n-C16:0ACP) + 2 NADPH + 3 H+ -> CO2 + Acyl carrier protein + Octadecanoyl-ACP (n-C18:0ACP) + H2O + 2 NADP+ | cytosol | - | lcl_NC_006958_1_prot_WP_011013987_1_909 or (lcl_NC_006958_1_prot_WP_011013534_1_283 and lcl_NC_006958_1_prot_WP_011013987_1_909) | -
FASC181ACP: Fatty acid biosynthesis (n-C18:1) | Malonyl-[acyl-carrier protein] + Palmitoyl-ACP (n-C16:0ACP) + NADPH + 2 H+ -> CO2 + NADP+ + Acyl carrier protein + H2O + Cis-octadec-11-enoyl-[acyl-carrier protein] (n-C18:1) | cytosol | - | lcl_NC_006958_1_prot_WP_011013987_1_909 or (lcl_NC_006958_1_prot_WP_011013534_1_283 and lcl_NC_006958_1_prot_WP_011013987_1_909) | -
G3PAT181: Glycerol-3-phosphate acyltransferase (C18:1) | Glycerol 3-phosphate + Cis-octadec-11-enoyl-[acyl-carrier protein] (n-C18:1) -> Acyl carrier protein + 1-octadec-11-enoyl-sn-glycerol 3-phosphate | cytosol | 2.3.1.15 | lcl_NC_006958_1_prot_WP_003859586_1_2138 | -
G3PAT160: Glycerol-3-phosphate acyltransferase (C16:0) | Palmitoyl-ACP (n-C16:0ACP) + Glycerol 3-phosphate -> Acyl carrier protein + 1-hexadecanoyl-sn-glycerol 3-phosphate | cytosol | 2.3.1.15 | lcl_NC_006958_1_prot_WP_003859586_1_2138 | -
FASC161ACP: Fatty acid biosynthesis (n-C16:1) | Malonyl-[acyl-carrier protein] + NADPH + 2 H+ + Myristoyl-ACP (n-C14:0ACP) -> Cis-hexadec-9-enoyl-[acyl-carrier protein] (n-C16:1) + CO2 + Acyl carrier protein + H2O + NADP+ | cytosol | - | lcl_NC_006958_1_prot_WP_011013987_1_909 or (lcl_NC_006958_1_prot_WP_011013534_1_283 and lcl_NC_006958_1_prot_WP_011013987_1_909) | -
G3PAT140: Glycerol-3-phosphate acyltransferase (C14:0) | Myristoyl-ACP (n-C14:0ACP) + Glycerol 3-phosphate -> 1-tetradecanoyl-sn-glycerol 3-phosphate + Acyl carrier protein | cytosol | 2.3.1.15 | lcl_NC_006958_1_prot_WP_003859586_1_2138 | -
LIPOS: Lipoate synthase | 2 S-Adenosyl-L-methionine + NAD+ + Octanoate (protein bound) + H+ + [4Fe-4S] iron-sulfur cluster -> 2 5'-Deoxyadenosine + 2 Fe2+ + [2Fe-2S] iron-sulfur cluster + 2 L-Methionine + NADH + Lipoate (protein bound) | cytosol | - | lcl_NC_006958_1_prot_WP_003856634_1_2100 | -
FCLT: Ferrochelatase | Protoporphyrin + Fe2+ -> 2 H+ + Protoheme | cytosol | 4.99.1.1 | lcl_NC_006958_1_prot_WP_011014434_1_1496 | -
I2FE2SS2: ISC [2Fe-2S] Synthesis II | IscU with bound [2Fe-2S] cluster + 2 Fe2+ + 2 IscS with bound sulfur + FADH2 -> 2 IscS sulfur acceptor protein + IscU with two bound [2Fe-2S] clusters + 6 H+ + FAD | cytosol | - | lcl_NC_006958_1_prot_WP_011014094_1_1034 or lcl_NC_006958_1_prot_WP_011014220_1_1196 | -
ICYSDS: ISC Cysteine desulfuration | L-Cysteine + IscS sulfur acceptor protein -> L-Alanine + IscS with bound sulfur | cytosol | - | lcl_NC_006958_1_prot_WP_011014094_1_1034 or lcl_NC_006958_1_prot_WP_011014220_1_1196 | -
ALAR: Alanine racemase | L-Alanine <-> D-Alanine | cytosol | 5.1.1.1 | lcl_NC_006958_1_prot_WP_011013748_1_567 | -
ALAALAr: D-alanine-D-alanine ligase (reversible) | ATP + 2 D-Alanine <-> ADP + H+ + D-Alanyl-D-alanine + Phosphate | cytosol | 6.3.2.4 | lcl_NC_006958_1_prot_WP_011014285_1_1278 | -
UGMDDS: UDP-N-acetylmuramoyl-L-alanyl-D-glutamyl-meso-2,6-diaminopimeloyl-D-alanyl-D-alanine synthetase | ATP + D-Alanyl-D-alanine + UDP-N-acetylmuramoyl-L-alanyl-D-gamma-glutamyl-meso-2,6-diaminopimelate -> H+ + ADP + Phosphate + UDP-N-acetylmuramoyl-L-alanyl-D-glutamyl-meso-2,6-diaminopimeloyl-D-alanyl-D-alanine | cytosol | 6.3.2.10 | lcl_NC_006958_1_prot_WP_011014925_1_2055 | -
PAPPT3: Phospho-N-acetylmuramoyl-pentapeptide-transferase (meso-2,6-diaminopimelate) | Undecaprenyl phosphate + UDP-N-acetylmuramoyl-L-alanyl-D-glutamyl-meso-2,6-diaminopimeloyl-D-alanyl-D-alanine -> Undecaprenyl-diphospho-N-acetylmuramoyl-L-alanyl-D-glutamyl-meso-2,6-diaminopimeloyl-D-alanyl-D-alanine + UMP | cytosol | 2.7.8.13 | lcl_NC_006958_1_prot_WP_011014924_1_2054 | -
UAGPT3: UDP-N-acetylglucosamine-N-acetylmuramyl-(pentapeptide)pyrophosphoryl-undecaprenol N-acetylglucosamine transferase | Undecaprenyl-diphospho-N-acetylmuramoyl-L-alanyl-D-glutamyl-meso-2,6-diaminopimeloyl-D-alanyl-D-alanine + UDP-N-acetyl-D-glucosamine -> Undecaprenyl-diphospho-N-acetylmuramoyl-(N-acetylglucosamine)-L-ala-D-glu-meso-2,6-diaminopimeloyl-D-ala-D-ala + H+ + UDP | cytosol | 2.4.1.227 | lcl_NC_006958_1_prot_WP_003860372_1_2051 | -
UMPK: UMP kinase | ATP + UMP <-> UDP + ADP | cytosol | 2.7.4.14, 2.7.4.22, 2.7.4.4 | lcl_NC_006958_1_prot_WP_003863776_1_1387 or lcl_NC_006958_1_prot_WP_006284182_1_1921 | -
DAAD: D-Amino acid dehydrogenase | H2O + FAD + D-Alanine -> Pyruvate + Ammonium + FADH2 | cytosol | 1.4.99.1 | lcl_NC_006958_1_prot_WP_011015567_1_2880 | -
ACHBS: 2-aceto-2-hydroxybutanoate synthase | Pyruvate + H+ + 2-Oxobutanoate -> (S)-2-Aceto-2-hydroxybutanoate + CO2 | cytosol | 2.2.1.6 | lcl_NC_006958_1_prot_WP_011013388_1_98 | -
KARA2: Ketol-acid reductoisomerase (2-Acetolactate) | H+ + (S)-2-Aceto-2-hydroxybutanoate + NADPH <-> (R)-2,3-Dihydroxy-3-methylpentanoate + NADP+ | cytosol | 1.1.1.86 | lcl_NC_006958_1_prot_WP_003854117_1_1236 | -
DHAD2: Dihydroxy-acid dehydratase (2,3-dihydroxy-3-methylpentanoate) | (R)-2,3-Dihydroxy-3-methylpentanoate -> (S)-3-Methyl-2-oxopentanoate + H2O | cytosol | 4.2.1.9 | lcl_NC_006958_1_prot_WP_003854128_1_1231 or lcl_NC_006958_1_prot_WP_051090343_1_452 | -
ILETA: Isoleucine transaminase | 2-Oxoglutarate + L-Isoleucine <-> L-Glutamate + (S)-3-Methyl-2-oxopentanoate | cytosol | 2.6.1.42 | lcl_NC_006958_1_prot_WP_011014956_1_2095 | -
ACGS: N-acetylglutamate synthase | L-Glutamate + Acetyl-CoA -> H+ + N-Acetyl-L-glutamate + CoA | cytosol | 2.3.1.1 | lcl_NC_006958_1_prot_WP_011014333_1_1356 | -
ACGK: Acetylglutamate kinase | ATP + N-Acetyl-L-glutamate -> ADP + N-Acetyl-L-glutamyl 5-phosphate | cytosol | 2.7.2.8 | lcl_NC_006958_1_prot_WP_003858695_1_1357 | -
AGPR: N-acetyl-g-glutamyl-phosphate reductase | Phosphate + N-Acetyl-L-glutamate 5-semialdehyde + NADP+ <-> N-Acetyl-L-glutamyl 5-phosphate + H+ + NADPH | cytosol | 1.2.1.38 | lcl_NC_006958_1_prot_WP_003858698_1_1355 | -
ORNTAC: Ornithine transacetylase | L-Glutamate + N2-Acetyl-L-ornithine <-> Ornithine + N-Acetyl-L-glutamate | cytosol | 2.3.1.35 | lcl_NC_006958_1_prot_WP_011013814_1_664 or lcl_NC_006958_1_prot_WP_011014333_1_1356 | -
OCBT: Ornithine carbamoyltransferase | Carbamoyl phosphate + Ornithine <-> H+ + L-Citrulline + Phosphate | cytosol | 2.1.3.3 | lcl_NC_006958_1_prot_WP_011014063_1_1003 or lcl_NC_006958_1_prot_WP_011014335_1_1359 | -
ARGSS: Argininosuccinate synthase | ATP + L-Citrulline + L-Aspartate -> AMP + N(omega)-(L-Arginino)succinate + H+ + Diphosphate | cytosol | 6.3.4.5 | lcl_NC_006958_1_prot_WP_003858678_1_1361 | -
ARGSL: Argininosuccinate lyase | N(omega)-(L-Arginino)succinate <-> Fumarate + L-Arginine | cytosol | 4.3.2.1 | lcl_NC_006958_1_prot_WP_011014337_1_1362 | -
FUM: Fumarase | H2O + Fumarate <-> L-Malate | cytosol | 4.2.1.2 | lcl_NC_006958_1_prot_WP_003856814_1_978 | -
DMALRED: (S)-Malate:(acceptor) oxidoreductase | L-Malate + FAD -> Oxaloacetate + FADH2 | cytosol | 1.1.5.4 | lcl_NC_006958_1_prot_WP_011014814_1_1899 | -
ASPTA: Aspartate transaminase | 2-Oxoglutarate + L-Aspartate <-> L-Glutamate + Oxaloacetate | cytosol | 2.6.1.1 | lcl_NC_006958_1_prot_WP_003862691_1_2717 or lcl_NC_006958_1_prot_WP_006285864_1_2478 or lcl_NC_006958_1_prot_WP_011014123_1_1070 | -
ACOTA: Acetylornithine transaminase | 2-Oxoglutarate + N2-Acetyl-L-ornithine <-> L-Glutamate + N-Acetyl-L-glutamate 5-semialdehyde | cytosol | 2.6.1.11 | lcl_NC_006958_1_prot_WP_011014334_1_1358 or lcl_NC_006958_1_prot_WP_011015122_1_2318 | -
DHFS: Dihydrofolate synthase | L-Glutamate + Dihydropteroate + ATP -> 7,8-Dihydrofolate + ADP + H+ + Phosphate | cytosol | 6.3.2.12, 6.3.2.17 | lcl_NC_006958_1_prot_WP_011265933_1_2258 | -
DHFR: Dihydrofolate reductase | 7,8-Dihydrofolate + H+ + NADPH <-> 5,6,7,8-Tetrahydrofolate + NADP+ | cytosol | 1.5.1.3 | lcl_NC_006958_1_prot_WP_011013924_1_819 | -
AICART: Phosphoribosylaminoimidazolecarboxamide formyltransferase | 10-Formyltetrahydrofolate + 5-Amino-1-(5-Phospho-D-ribosyl)imidazole-4-carboxamide <-> 5-Formamido-1-(5-phospho-D-ribosyl)imidazole-4-carboxamide + 5,6,7,8-Tetrahydrofolate | cytosol | 2.1.2.3 | lcl_NC_006958_1_prot_WP_011013935_1_837 | -
IMPC: IMP cyclohydrolase | H2O + IMP <-> 5-Formamido-1-(5-phospho-D-ribosyl)imidazole-4-carboxamide | cytosol | 2.1.2.3, 3.5.4.10 | lcl_NC_006958_1_prot_WP_011013935_1_837 | -
GHMT2r: Glycine hydroxymethyltransferase, reversible | 5,6,7,8-Tetrahydrofolate + L-Serine <-> 5,10-Methylenetetrahydrofolate + Glycine + H2O | cytosol | 2.1.2.1 | lcl_NC_006958_1_prot_WP_003856790_1_966 | -
PRAGSr: Phosphoribosylglycinamide synthase | ATP + Glycine + 5-Phospho-beta-D-ribosylamine <-> N1-(5-Phospho-D-ribosyl)glycinamide + H+ + ADP + Phosphate | cytosol | 6.3.4.13 | lcl_NC_006958_1_prot_WP_003863105_1_2479 | -
GART: GAR transformylase-T | ATP + Formate + N1-(5-Phospho-D-ribosyl)glycinamide -> N2-Formyl-N1-(5-phospho-D-ribosyl)glycinamide + Phosphate + H+ + ADP | cytosol | 2.1.2.- | lcl_NC_006958_1_prot_WP_003853648_1_2634 | -
PRFGS: Phosphoribosylformylglycinamidine synthase | ATP + N2-Formyl-N1-(5-phospho-D-ribosyl)glycinamide + L-Glutamine + H2O -> L-Glutamate + H+ + Phosphate + 2-(Formamido)-N1-(5-phospho-D-ribosyl)acetamidine + ADP | cytosol | 6.3.5.3 | lcl_NC_006958_1_prot_WP_003863118_1_2469 and lcl_NC_006958_1_prot_WP_011015233_1_2468 | -
PRAIS: Phosphoribosylaminoimidazole synthase | ATP + 2-(Formamido)-N1-(5-phospho-D-ribosyl)acetamidine -> 5-amino-1-(5-phospho-D-ribosyl)imidazole + 2 H+ + ADP + Phosphate | cytosol | 6.3.3.1 | lcl_NC_006958_1_prot_WP_003863129_1_2463 | -
AHMMPS: 4 amino 5 hydroxymethyl 2 methylpyrimidine synthetase | 5-amino-1-(5-phospho-D-ribosyl)imidazole + 2 H+ -> 4-Amino-5-hydroxymethyl-2-methylpyrimidine + Glycolaldehyde + Phosphate | cytosol | - | lcl_NC_006958_1_prot_WP_011014273_1_1265 | -
HMPK1: Hydroxymethylpyrimidine kinase (ATP) | 4-Amino-5-hydroxymethyl-2-methylpyrimidine + ATP -> 4-Amino-2-methyl-5-phosphomethylpyrimidine + H+ + ADP | cytosol | 2.7.1.49 | lcl_NC_006958_1_prot_WP_011013969_1_886 or lcl_NC_006958_1_prot_WP_011014382_1_1422 or lcl_NC_006958_1_prot_WP_011015616_1_2941 | -
PMPK: Phosphomethylpyrimidine kinase | 4-Amino-2-methyl-5-phosphomethylpyrimidine + ATP -> ADP + 2-Methyl-4-amino-5-hydroxymethylpyrimidine diphosphate | cytosol | 2.7.4.7 | lcl_NC_006958_1_prot_WP_011014382_1_1422 or lcl_NC_006958_1_prot_WP_011015616_1_2941 | -
TMPPP: Thiamine-phosphate diphosphorylase | 4-Methyl-5-(2-phosphoethyl)-thiazole + H+ + 2-Methyl-4-amino-5-hydroxymethylpyrimidine diphosphate -> Thiamin monophosphate + Diphosphate | cytosol | 2.5.1.3 | lcl_NC_006958_1_prot_WP_011014382_1_1422 or lcl_NC_006958_1_prot_WP_011014839_1_1934 | -
TMPK: Thiamine-phosphate kinase | ATP + Thiamin monophosphate -> Thiamine diphosphate + ADP | cytosol | 2.7.4.16 | lcl_NC_006958_1_prot_WP_011014287_1_1280 | -
OXGDC2: 2-oxoglutarate decarboxylase | 2-Oxoglutarate + H+ + Thiamine diphosphate -> Succinate semialdehyde-thiamin diphosphate anion + CO2 | cytosol | 4.1.1.71 | lcl_NC_006958_1_prot_WP_011013670_1_455 | -
SHCHCS2: 2-succinyl-6-hydroxy-2,4-cyclohexadiene 1-carboxylate synthase | Succinate semialdehyde-thiamin diphosphate anion + Isochorismate -> Pyruvate + Thiamine diphosphate + 2-Succinyl-6-hydroxy-2,4-cyclohexadiene-1-carboxylate | cytosol | - | lcl_NC_006958_1_prot_WP_011013670_1_455 | -
SUCBZS: O-succinylbenzoate-CoA synthase | 2-Succinyl-6-hydroxy-2,4-cyclohexadiene-1-carboxylate -> O-Succinylbenzoate + H2O | cytosol | 4.2.1.113 | lcl_NC_006958_1_prot_WP_011013669_1_454 | -
SUCBZL: O-succinylbenzoate-CoA ligase | ATP + CoA + O-Succinylbenzoate -> O-Succinylbenzoyl-CoA + AMP + Diphosphate | cytosol | 6.2.1.26 | lcl_NC_006958_1_prot_WP_011013532_1_281 or lcl_NC_006958_1_prot_WP_011013660_1_439 | -
NPHS: Naphthoate synthase | O-Succinylbenzoyl-CoA -> 1,4-Dihydroxy-2-naphthoate + CoA | cytosol | 4.1.3.36 | lcl_NC_006958_1_prot_WP_003860502_1_451 | -
DHNAOT: 1,4-dihydroxy-2-naphthoate octaprenyltransferase | All-trans-Octaprenyl diphosphate + 1,4-Dihydroxy-2-naphthoate -> H+ + CO2 + Diphosphate + 2-Demethylmenaquinone 8 | cytosol | - | lcl_NC_006958_1_prot_WP_011013659_1_437 | -
AMMQT8: S-adenosylmethione:2-demthylmenaquinone methyltransferase (menaquinone 8) | S-Adenosyl-L-methionine + H+ + 2-Demethylmenaquinone 8 -> Menaquinol 8 + S-Adenosyl-L-homocysteine | cytosol | - | lcl_NC_006958_1_prot_WP_011013674_1_459 | -
AHCi: Adenosylhomocysteinase | H2O + S-Adenosyl-L-homocysteine <-> Adenosine + L-Homocysteine | cytosol | 3.3.1.1 | lcl_NC_006958_1_prot_WP_003858195_1_727 | -
CYSTS: Cystathionine beta synthase | L-Serine + L-Homocysteine -> L-Cystathionine + H2O | cytosol | 4.2.1.22 | lcl_NC_006958_1_prot_WP_011014907_1_2028 | -
CYSTGL: Cystathionine g lyase | L-Cystathionine + H2O -> Ammonium + L-Cysteine + 2-Oxobutanoate | cytosol | 4.4.1.1 | lcl_NC_006958_1_prot_WP_011015376_1_2659 | -
AHSERL4: Cysteine synthase  Thiosulfate | Thiosulfate + Reduced thioredoxin + O-Acetyl-L-serine <-> Oxidized thioredoxin + L-Cysteine + Acetate + H+ + Sulfite | cytosol | 4.2.99.8, 2.5.1.47, 2.5.1.49 | lcl_NC_006958_1_prot_WP_011265967_1_2441 | -
ACKr: Acetate kinase | ATP + Acetate <-> ADP + Acetyl phosphate | cytosol | 2.7.2.15, 2.7.2.1 | lcl_NC_006958_1_prot_WP_003853648_1_2634 or lcl_NC_006958_1_prot_WP_003862874_1_2627 | -
PTAr: Phosphotransacetylase | Acetyl-CoA + Phosphate <-> CoA + Acetyl phosphate | cytosol | 2.3.1.8 | lcl_NC_006958_1_prot_WP_011015350_1_2628 | -
SUCOAACTr: Succinyl-CoA:acetate CoA transferase | Acetate + Succinyl-CoA <-> Acetyl-CoA + Succinate | cytosol | 2.8.3.18 | lcl_NC_006958_1_prot_WP_011015219_1_2448 | -
CS: Citrate synthase | Acetyl-CoA + H2O + Oxaloacetate -> H+ + Citrate + CoA | cytosol | 2.3.3.16, 2.3.3.1, 2.3.3.3 | lcl_NC_006958_1_prot_WP_011013823_1_673 or lcl_NC_006958_1_prot_WP_011013914_1_806 | -
FAS80_L: Fatty acid synthase  n C80   lumped reaction | 3 Malonyl-CoA + Acetyl-CoA + 6 NADPH + 8 H+ -> 3 CO2 + 4 CoA + 6 NADP+ + Octanoate (n-C8:0) + 2 H2O | cytosol | 2.3.1.85 | lcl_NC_006958_1_prot_WP_011015170_1_2374 | -
OCTNLL: Octanoate non-lipoylated apo domain ligase | ATP + Octanoate (n-C8:0) + H+ -> AMP + Octanoate (protein bound) + Diphosphate | cytosol | - | lcl_NC_006958_1_prot_WP_011014101_1_1041 | -
G1PACT: Glucosamine-1-phosphate N-acetyltransferase | D-Glucosamine 1-phosphate + Acetyl-CoA -> CoA + H+ + N-Acetyl-D-glucosamine 1-phosphate | cytosol | 2.3.1.4, 2.3.1.157 | lcl_NC_006958_1_prot_WP_011013993_1_917 | -
ACGAMPM: Phosphoacetylglucosamine mutase | N-Acetyl-D-glucosamine 6-phosphate <-> N-Acetyl-D-glucosamine 1-phosphate | cytosol | 5.4.2.3 | lcl_NC_006958_1_prot_WP_011013744_1_562 | -
UAGDP: UDP-N-acetylglucosamine diphosphorylase | UTP + H+ + N-Acetyl-D-glucosamine 1-phosphate -> UDP-N-acetyl-D-glucosamine + Diphosphate | cytosol | 2.7.7.23 | lcl_NC_006958_1_prot_WP_011013993_1_917 | -
UAGCVT: UDP-N-acetylglucosamine 1-carboxyvinyltransferase | Phosphoenolpyruvate + UDP-N-acetyl-D-glucosamine -> Phosphate + UDP-N-acetyl-3-O-(1-carboxyvinyl)-D-glucosamine | cytosol | 2.5.1.7 | lcl_NC_006958_1_prot_WP_011013592_1_347 or lcl_NC_006958_1_prot_WP_011015212_1_2437 | -
UAPGR: UDP-N-acetylenolpyruvoylglucosamine reductase | H+ + UDP-N-acetyl-3-O-(1-carboxyvinyl)-D-glucosamine + NADPH -> UDP-N-acetylmuramate + NADP+ | cytosol | 1.3.1.98 | lcl_NC_006958_1_prot_WP_003855492_1_388 or lcl_NC_006958_1_prot_WP_011013593_1_348 | -
UAMAS: UDP-N-acetylmuramoyl-L-alanine synthetase | ATP + L-Alanine + UDP-N-acetylmuramate -> Phosphate + H+ + UDP-N-acetylmuramoyl-L-alanine + ADP | cytosol | 6.3.2.8 | lcl_NC_006958_1_prot_WP_011014921_1_2050 | -
UAMAGS: UDP-N-acetylmuramoyl-L-alanyl-D-glutamate synthetase | ATP + D-Glutamate + UDP-N-acetylmuramoyl-L-alanine -> UDP-N-acetylmuramoyl-L-alanyl-D-glutamate + Phosphate + H+ + ADP | cytosol | 6.3.2.9 | lcl_NC_006958_1_prot_WP_011014923_1_2053 | -
UAAGDS: UDP-N-acetylmuramoyl-L-alanyl-D-glutamyl-meso-2,6-diaminopimelate synthetase | ATP + UDP-N-acetylmuramoyl-L-alanyl-D-glutamate + Meso-2,6-Diaminoheptanedioate -> UDP-N-acetylmuramoyl-L-alanyl-D-gamma-glutamyl-meso-2,6-diaminopimelate + Phosphate + H+ + ADP | cytosol | 6.3.2.13 | lcl_NC_006958_1_prot_WP_003856539_1_2056 or lcl_NC_006958_1_prot_WP_011013502_1_246 | -
HSERTA: Homoserine O trans acetylase | L-Homoserine + Acetyl-CoA <-> O Acetyl L homoserine + CoA | cytosol | 2.3.1.31 | lcl_NC_006958_1_prot_WP_003862382_1_815 or lcl_NC_006958_1_prot_WP_011013793_1_630 | -
IPPS: 2-isopropylmalate synthase | Acetyl-CoA + 3-Methyl-2-oxobutanoate + H2O -> CoA + 3-Carboxy-3-hydroxy-4-methylpentanoate + H+ | cytosol | 2.3.3.13 | lcl_NC_006958_1_prot_WP_015439406_1_248 | -
IPPMIb: 2-isopropylmalate hydratase | 2-Isopropylmaleate + H2O <-> 3-Carboxy-3-hydroxy-4-methylpentanoate | cytosol | 4.2.1.33 | lcl_NC_006958_1_prot_WP_011014281_1_1274 and lcl_NC_006958_1_prot_WP_011014282_1_1275 | -
MALS: Malate synthase | Acetyl-CoA + Glyoxylate + H2O -> H+ + L-Malate + CoA | cytosol | 2.3.3.9 | lcl_NC_006958_1_prot_WP_011015044_1_2212 | -
MDH: Malate dehydrogenase | L-Malate + NAD+ <-> NADH + Oxaloacetate + H+ | cytosol | 1.1.1.299, 1.1.1.37 | lcl_NC_006958_1_prot_WP_011013798_1_638 or lcl_NC_006958_1_prot_WP_011015079_1_2263 | -
PEPCK_re: Phosphoenolpyruvate carboxykinase (GTP) | GTP + Oxaloacetate -> GDP + Phosphoenolpyruvate + CO2 | cytosol | 4.1.1.32 | lcl_NC_006958_1_prot_WP_011015446_1_2735 | -
DDPA: 3-deoxy-D-arabino-heptulosonate 7-phosphate synthetase | H2O + Phosphoenolpyruvate + D-Erythrose 4-phosphate -> 2-Dehydro-3-deoxy-D-arabino-heptonate 7-phosphate + Phosphate | cytosol | 2.5.1.54 | lcl_NC_006958_1_prot_WP_003856581_1_2071 or lcl_NC_006958_1_prot_WP_011014031_1_962 | -
DHQS: 3-dehydroquinate synthase | 2-Dehydro-3-deoxy-D-arabino-heptonate 7-phosphate -> Phosphate + 3-Dehydroquinate | cytosol | 4.2.3.4 | lcl_NC_006958_1_prot_WP_011014486_1_1576 | -
DHQTi: 3-dehydroquinate dehydratase, irreversible | 3-Dehydroquinate -> 3-Dehydroshikimate + H2O | cytosol | 4.2.1.10 | lcl_NC_006958_1_prot_WP_003860435_1_411 | -
DHSKDH: Dehydroshikimate dehydratase | 3-Dehydroshikimate -> 3,4-Dihydroxybenzoate + H2O | cytosol | 4.2.1.118 | lcl_NC_006958_1_prot_WP_011013639_1_410 | -
PCADYOX: Protocatechuate 3 4 dioxygenase | 3,4-Dihydroxybenzoate + O2 -> Cis,cis-Butadiene-1,2,4-tricarboxylate + 2 H+ | cytosol | 1.13.11.3 | lcl_NC_006958_1_prot_WP_003859237_1_2281 and lcl_NC_006958_1_prot_WP_004567634_1_2280 | -
MUCCY_kt: 3 carboxy cis cis muconate cycloisomerase | Cis,cis-Butadiene-1,2,4-tricarboxylate + H+ -> 4-Carboxymuconolactone | cytosol | 5.5.1.2 | lcl_NC_006958_1_prot_WP_080558834_1_1942 | -
4CMLCL_kt: 4-CARBOXYMUCONOLACTONE-DECARBOXYLASE-RXN | 4-Carboxymuconolactone + H+ -> 5-Oxo-4,5-dihydrofuran-2-acetate + CO2 | cytosol | 4.1.1.44 | lcl_NC_006958_1_prot_WP_003859243_1_2278 | -
MUCLI: Mucolactone isomerase | Mucolactone <-> 5-Oxo-4,5-dihydrofuran-2-acetate | cytosol | 5.3.3.4 | lcl_NC_006958_1_prot_WP_003859234_1_2283 | -
OXOAEL: 3-oxoadipate enol-lactone hydrolase | 5-Oxo-4,5-dihydrofuran-2-acetate + H2O -> 3-Oxoadipate + H+ | cytosol | 3.1.1.24 | lcl_NC_006958_1_prot_WP_011015088_1_2276 | -
SHK3Dr: Shikimate dehydrogenase | H+ + 3-Dehydroshikimate + NADPH <-> Shikimate + NADP+ | cytosol | 1.1.1.282, 1.1.1.25 | lcl_NC_006958_1_prot_WP_011013640_1_412 or lcl_NC_006958_1_prot_WP_011014141_1_1099 or lcl_NC_006958_1_prot_WP_011014493_1_1584 | -
SHKK: Shikimate kinase | ATP + Shikimate -> H+ + ADP + Shikimate 5-phosphate | cytosol | 2.7.1.71 | lcl_NC_006958_1_prot_WP_011014487_1_1577 | -
PSCVT: 3-phosphoshikimate 1-carboxyvinyltransferase | Phosphoenolpyruvate + Shikimate 5-phosphate <-> 5-O-(1-Carboxyvinyl)-3-phosphoshikimate + Phosphate | cytosol | 2.5.1.19 | lcl_NC_006958_1_prot_WP_011013873_1_739 | -
ENO: Enolase | D-Glycerate 2-phosphate <-> H2O + Phosphoenolpyruvate | cytosol | 4.2.1.11 | lcl_NC_006958_1_prot_WP_003856756_1_947 | -
FRUpts: D-fructose transport via PEP:Pyr PTS | Phosphoenolpyruvate [cytosol] + D-Fructose [extracellular space] -> Pyruvate [cytosol] + D-Fructose 1-phosphate [cytosol] | several | - | lcl_NC_006958_1_prot_WP_011014763_1_1832 or lcl_NC_006958_1_prot_WP_011014766_1_1835 or (lcl_NC_006958_1_prot_WP_011014763_1_1832 and lcl_NC_006958_1_prot_WP_011014766_1_1835) | -
FRUK: Fructose-1-phosphate kinase | ATP + D-Fructose 1-phosphate -> D-Fructose 1,6-bisphosphate + H+ + ADP | cytosol | 2.7.1.56 | lcl_NC_006958_1_prot_WP_011014765_1_1834 | -
FBA: Fructose-bisphosphate aldolase | D-Fructose 1,6-bisphosphate <-> Glyceraldehyde 3-phosphate + Dihydroxyacetone phosphate | cytosol | 4.1.2.13 | lcl_NC_006958_1_prot_WP_011015363_1_2644 | -
ALKP: Alkaline phosphatase | Dihydroxyacetone phosphate + H2O -> Dihydroxyacetone + Phosphate | cytosol | 3.1.3.1, 3.1.3.2, 3.1.3.- | lcl_NC_006958_1_prot_WP_011015136_1_2334 | -
QULNS: Quinolinate synthase | Dihydroxyacetone phosphate + Iminoaspartate -> Quinolinate + 2 H2O + Phosphate | cytosol | 2.5.1.72 | lcl_NC_006958_1_prot_WP_011014096_1_1036 | -
NNDPR: Nicotinate-nucleotide diphosphorylase (carboxylating) | Quinolinate + 5-Phospho-alpha-D-ribose 1-diphosphate + 2 H+ -> Nicotinate D-ribonucleotide + CO2 + Diphosphate | cytosol | 2.4.2.19 | lcl_NC_006958_1_prot_WP_011014095_1_1035 | -
NNATr: Nicotinate-nucleotide adenylyltransferase | Nicotinate D-ribonucleotide + H+ + ATP <-> Deamino-NAD+ + Diphosphate | cytosol | 2.7.7.1, 2.7.7.18 | lcl_NC_006958_1_prot_WP_011015061_1_2235 | -
NADS1: NAD synthase (nh3) | ATP + Ammonium + Deamino-NAD+ -> AMP + NAD+ + H+ + Diphosphate | cytosol | 6.3.1.5, 6.3.5.1 | lcl_NC_006958_1_prot_WP_011015194_1_2413 | -
TPI: Triose-phosphate isomerase | Dihydroxyacetone phosphate <-> Glyceraldehyde 3-phosphate | cytosol | 5.3.1.1 | lcl_NC_006958_1_prot_WP_011014466_1_1541 | -